TMA19 (SGD:S000001539)
Organism: Saccharomyces cerevisiae S288C
Type: Gene Ontology causal activity model

Annotated activities:
- TMA19 acts in cytoplasmic translation [mutant phenotype: PMID 16702403]
- TMA19 has no recorded molecular function [no data found: GO_REF:0000015]
- TMA19 acts in negative regulation of autophagy [mutant phenotype: PMID 31936125]
Other statements:
- TMA19 (active in lipid droplet (existence overlaps cellular response to heat)) [direct assay: PMID 28386457]
- TMA19 (active in mitochondrial outer membrane (existence overlaps response to stress)) [direct assay: PMID 16806052]
- TMA19 (located in cytoplasm) [high throughput direct assay: PMID 14562095]
- TMA19 (located in cytoplasmic stress granule) [high throughput direct assay: PMID 26777405]
- TMA19 (located in cytosol) [direct assay: PMID 16806052]
- TMA19 (located in mitochondrion) [direct assay: PMID 16806052]